Organism: Mus musculus

Receptors in cell-cell communication lists:
[this ligand] (Cadherin-10): listed by ConnectomeDB2025; PMID 29742438
Cdh6 (Cadherin-6): listed by ConnectomeDB2025; PMID 29742438

Ligand: Cdh10
Protein name: Cadherin-10